Organism: Marinomonas sp. MWYL1
Source: RegPrecise 3
Regulator type: Transcription factor
Regulation mode: repressor (activator)
Size: 15 genes in 10 operons
Method: comparative genomics reconstruction; positions are relative to the first gene's start codon

Regulated operons:
Operon gpmM
  Site: CTGTAATTAAATTACAA at -69 (score 5.4)
  gpmM (Mmwyl1_0723): 2,3-bisphosphoglycerate-independent phosphoglycerate mutase (EC 5.4.2.1)
Operon glk-zwf-eda
  Sites: TTGTAATTTTATTACAT at -101 (score 5.4); TTGTTGTAAAATTTCAA at -39 (score 4.4)
  glk (Mmwyl1_1037): Glucokinase (EC 2.7.1.2)
  zwf (Mmwyl1_1038): Glucose-6-phosphate 1-dehydrogenase (EC 1.1.1.49)
  eda (Mmwyl1_1039): 4-Hydroxy-2-oxoglutarate aldolase (EC 4.1.3.16) / 2-dehydro-3-deoxyphosphogluconate aldolase (EC 4.1.2.14)
Operon gapA-pykA-mgsA
  Sites: ATGTAATATTACTACAT at -310 (score 5.1); TTGTAATTTTTTTACAA at -239 (score 5.4); ATGTAGTATTTTTACGT at -74 (score 4.1)
  gapA (Mmwyl1_1079): NAD-dependent glyceraldehyde-3-phosphate dehydrogenase (EC 1.2.1.12)
  pykA (Mmwyl1_1078): Pyruvate kinase (EC 2.7.1.40)
  mgsA (Mmwyl1_1077): Methylglyoxal synthase (EC 4.2.3.3)
Operon aceE-aceF
  Site: TgGaAATAAaATTAaAA at -219 (score 4)
  aceE (Mmwyl1_2307): Pyruvate dehydrogenase E1 component (EC 1.2.4.1)
  aceF (Mmwyl1_2306): Dihydrolipoamide acetyltransferase component of pyruvate dehydrogenase complex (EC 2.3.1.12)
Operon edd
  Sites: TTGTAAAAAAATTACAA at -145 (score 5.4); ATGTAGTAATATTACAT at -74 (score 5.1)
  edd (Mmwyl1_1080): Phosphogluconate dehydratase (EC 4.2.1.12)
Operon gltA
  Site: CTGTCAGATAATTACAA at -163 (score 4.6)
  gltA (Mmwyl1_2805): Citrate synthase (si) (EC 2.3.3.1)
Operon pckA
  Sites: TGGTAGAAAGCCTACAG at -281 (score 4.3); TGGTAATAAAATAACAT at -133 (score 4.3)
  pckA (Mmwyl1_3504): Phosphoenolpyruvate carboxykinase [ATP] (EC 4.1.1.49)
Operon prpB
  Site: TCGTAATTTACTTACAA at -122 (score 4.8)
  prpB (Mmwyl1_2926): Carboxyphosphonoenolpyruvate phosphonomutase (EC 2.7.8.23)
Operon ppsA
  Site: TTGAAATAAAACTACAT at -192 (score 4.7)
  ppsA (Mmwyl1_1405): Phosphoenolpyruvate synthase (EC 2.7.9.2)
Operon gapB
  Site: TTGTAGTGTTCTTACAA at -90 (score 5.3)
  gapB (Mmwyl1_3958): NADPH-dependent glyceraldehyde-3-phosphate dehydrogenase (EC 1.2.1.13)

Regulon: HexR regulon
Biological process: Central carbohydrate metabolism
Effector: 2-keto-3-deoxy-6-phosphogluconate
Regulator family: RpiR
Regulator locus tag: Mmwyl1_1082
Regulog: HexR - Oceanospirillales/Alteromonadales
